MNXR157341: Fatty Acid Beta Oxidation (C14:2->C14:2Oh), Mitochondrial

Reaction: FADH2 (MNXM1105762) + 2 H(+) (MNXM1) + 3-Hydroxy Trans5,8Tetradecadienoyl Coenzyme A (MNXM744446) = Trans5,8Tetradecadienoyl Coenzyme A (MNXM1364053) + FAD (MNXM1364149) + H2O (WATER)
Mass and charge balanced.
Compounds:
- FADH2 (MNXM1105762; chebi:58307), C27H33N9O15P2, charge -2, SMILES CC1=CC2=C(C=C1C)N(C[C@H](O)[C@H](O)[C@H](O)COP(=O)([O-])OP(=O)([O-])OC[C@H]1O[C@@H](N3C=NC4=C3N=CN=C4N)[C@H](O)[C@@H]1O)C1=C(N2)C(=O)NC(=O)N1
- H(+) (MNXM1; mnx:PROTON), H, charge 1, SMILES [H+]
- 3-Hydroxy Trans5,8Tetradecadienoyl Coenzyme A (MNXM744446; biggM:3ttetddcoa), C35H54N7O18P3S, charge -4, SMILES CCCCC/C=C/C/C=C/CC(O)CC(=O)SCCNC(=O)CCNC(=O)[C@H](O)C(C)(C)COP(=O)([O-])OP(=O)([O-])OC[C@H]1O[C@@H](N2C=NC3=C2N=CN=C3N)[C@H](O)[C@@H]1OP(=O)([O-])[O-]
- Trans5,8Tetradecadienoyl Coenzyme A (MNXM1364053; biggM:ttetddcoa), C35H54N7O17P3S, charge -4, SMILES CCCCC/C=C\C/C=C\CCCC(=O)SCCNC(=O)CCNC(=O)C(O)C(C)(C)COP(=O)([O-])OP(=O)([O-])OCC1OC(N2C=NC3=C(N)N=CN=C32)C(O)C1OP(=O)([O-])[O-]
- FAD (MNXM1364149; chebi:57692), C27H33N9O15P2, charge 0, SMILES CC1=CC2=C(C=C1C)N(C[C@H](O)[C@H](O)[C@H](O)COP(=O)(O)OP(=O)(O)OC[C@H]1O[C@@H](N3C=NC4=C3N=CN=C4N)[C@H](O)[C@@H]1O)C1=NC(=O)NC(=O)C1=N2
- H2O (WATER; mnx:WATER), H2O, charge 0, SMILES [H]O[H]

The same reaction in each source database:
- BiGG FAOXC142C142OHm (Fatty Acid Beta Oxidation (C14:2->C14:2Oh), Mitochondrial): Flavin adenine dinucleotide reduced + 3-Hydroxy Trans5,8Tetradecadienoyl Coenzyme A = Flavin adenine dinucleotide oxidized + H2O H2O + Trans5,8Tetradecadienoyl Coenzyme A
